Possible Homo sapiens genes, matched automatically to the figure's text: EIF4E, MTOR, RPS6

Caption: NDV infection activates the host cap-dependent translation machinery to benefit viral translation and replication. NDV enhances eIF4E and eIF4G phosphorylation to promote eIF4F assembly and accelerate translation initiation by concomitant upregulation of PI3K/Akt/mTOR and p38 MAPK/Mnk1 pathways. Activated mTOR enhances translation initiation machinery through phosphorylation of the translational repressor 4E-BP1 and S6K1/rpS6. rpS6 phosphorylation may contribute to the sustained translation of host 5’TOP mRNAs which encode ribosomal protein, thereby facilitating the production of progeny viruses by supporting viral mRNA translation. In addition to phosphorylate eIF4E, p38 MAPK/Mnk1 signaling pathway also maintians 4EBP1 hyperphosphorylation and vrial protein synthesis to be resistant to rapamycin treatment. Finally, NDV NP protein can bind to eIF4E and facilitate the selective translation of viral mRNAs based on the involvement in cap-dependent translation during NDV infection by associating with polysomes and the ability to suppress host mRNA translation in vitro and in vivo.
Paper: Newcastle Disease virus infection activates PI3K/Akt/mTOR and p38 MAPK/Mnk1 pathways to benefit viral mRNA translation via interaction of the viral NP protein and host eIF4E. Yuan Zhan, et al. PLoS Pathog. 2020 Jun;16(6):e1008610. PMC7326156, Fig 7
Pathway figure: Newcastle Disease virus infection activates PI3K/Akt/mTOR and p38 MAPK/Mnk1 pathways to benefit viral mRNA translation via interaction of the viral NP protein and host eIF4E
